Qars1 (MGI:MGI:1915851)
GO-CAM causal activity model. Organism: Mus musculus.

Annotated activities:
- Qars1 has RNA binding [GO_REF:0000008]
- Qars1 has glutamine-tRNA ligase activity [GO_REF:0000008]
- Qars1 acts causally upstream of or within negative regulation of apoptotic process [GO_REF:0000008]
- Qars1 has protein kinase binding [GO_REF:0000008]
Other statements:
- Qars1 (part of aminoacyl-tRNA synthetase multienzyme complex) [GO_REF:0000008]